piperidine
organism not stated, Comparative Toxicogenomics Database, MeSH C032727

Interactions in context:
- piperidine promotes the reaction [[Copper co-treated with 1,2-diphenylhydrazine] results in increased mutagenesis of HRAS gene] (PMID 10798712)
- piperidine promotes the reaction [[Copper co-treated with 1,2-diphenylhydrazine] results in increased mutagenesis of TP53 gene] (PMID 10798712)
